Drug: Clazolam (USAN/INN)
KEGG drug D03531

## Properties
* Formula: C18H17ClN2O
* Exact mass: 312.1029
* Mol weight: 312.7934

## Efficacy
* Tranquilizer [minor]

## Cross-references
* CAS:
* 7492-29-7
* PubChem:
* LigandBox:
* NIKKAJI:
